Pathway figure: Proinsulin and its biosynthetic pathway
Paper: Crystal Structure of a “Nonfoldable” Insulin. Ming Liu, et al. J Biol Chem. 2009 Dec 11;284(50):35259-35272. PMC2787385, F1
Candidate Homo sapiens genes, from OCR of the figure and alias matching: IK, UCN2, SRPRA

Caption: Proinsulin and its biosynthetic pathway. A, pathway of insulin biosynthesis beginning with preproinsulin (top): signal peptide (gray), B-domain (blue), dibasic BC junction (green), C-domain (black), dibasic CA junction (green), and A-domain (red). In the ER the unfolded prohormone undergoes specific disulfide pairing to yield native proinsulin (middle panels). Cleavage of BC and CA junctions (by prohormone convertases PC1 and PC2 and by carboxypeptidase E) leads to mature insulin and the C-peptide (bottom). B, structural model of insulin-like moiety and disordered connecting peptide (dashed line). The A- and B-domains are shown in red and blue, respectively; the disordered connecting domain is shown in dashed black line. Cystines are labeled in yellow boxes. C, cellular pathway of insulin biosynthesis: nascent proinsulin folds as a monomer in ER (left) wherein zinc-ion concentration is low; in post-Golgi granules proinsulin is processed by cleavage of connecting peptide to yield mature insulin, and zinc-stabilized hexamers begin to assemble. Zinc-insulin crystals are observed in secretory granules. On secretion into the portal circulation (right), hexamers dissociated to yield bioactive insulin monomers. rER, rough endoplasmic reticulum; SRP, signal recognition particle.
